Curated chemical-gene interactions, Comparative Toxicogenomics Database
Organism: Cricetulus griseus

Interactions in context:
- [ERCC4 protein binds to ERCC1 protein] which results in increased susceptibility to the compound (PMID 22007867)
- ERCC4 protein affects the susceptibility to the compound (PMID 22007867)
- MUTYH gene mutant form results in increased susceptibility to the compound (PMID 29289706)
- OGG1 gene mutant form results in increased susceptibility to the compound (PMID 29289706)

Effects on cell and tissue processes:
- Acetylcysteine inhibits the reaction [the compound results in increased DNA modification], in CHO Cells (PMID 29289706)
- MUTYH gene mutant form promotes the reaction [the compound results in increased DNA modification], in CHO Cells (PMID 29289706)
- MUTYH gene mutant form promotes the reaction [[the compound results in increased DNA modification] which results in increased abundance of 7,8-dihydro-8-oxoguanine], in CHO Cells (PMID 29289706)
- MUTYH gene mutant form promotes the reaction [[the compound results in increased DNA modification] which results in increased expression of H2AX protein modified form], in CHO Cells (PMID 29289706)
- OGG1 gene mutant form promotes the reaction [the compound results in increased DNA modification], in CHO Cells (PMID 29289706)
- OGG1 gene mutant form promotes the reaction [[the compound results in increased DNA modification] which results in increased abundance of 7,8-dihydro-8-oxoguanine], in CHO Cells (PMID 29289706)
- OGG1 gene mutant form promotes the reaction [[the compound results in increased DNA modification] which results in increased expression of H2AX protein modified form], in CHO Cells (PMID 29289706)
- the compound results in increased DNA modification, in CHO Cells (PMID 29289706)
- [the compound results in increased DNA modification] which results in increased abundance of 7,8-dihydro-8-oxoguanine, in CHO Cells (PMID 29289706)
- [the compound results in increased DNA modification] which results in increased expression of H2AX protein modified form, in CHO Cells (PMID 29289706)
- MUTYH gene mutant form promotes the reaction [the compound results in increased negative regulation of cell population proliferation], in CHO Cells (PMID 29289706)
- OGG1 gene mutant form promotes the reaction [the compound results in increased negative regulation of cell population proliferation], in CHO Cells (PMID 29289706)
- the compound results in increased negative regulation of cell population proliferation, in CHO Cells (PMID 29289706)
- MUTYH gene mutant form promotes the reaction [the compound results in increased positive regulation of reactive oxygen species biosynthetic process], in CHO Cells (PMID 29289706)
- OGG1 gene mutant form promotes the reaction [the compound results in increased positive regulation of reactive oxygen species biosynthetic process], in CHO Cells (PMID 29289706)
- the compound results in increased positive regulation of reactive oxygen species biosynthetic process, in CHO Cells (PMID 29289706)

Compound: Paraquat (MeSH D010269)
